OR52M1 (olfactory receptor, family 52, subfamily M, member 1)
Signalling relations curated in SPIKE. Organism: Homo sapiens.

- Member of: Olfactory receptors-F52 (family)